MNXR175401: 3'-deoxynucleotidase

Reaction: a 2'-deoxyribonucleoside 3'-phosphate (MNXM34215) + H2O (WATER) = Deoxy-Ribonucleosides (MNXM507651) + phosphate (MNXM9)
Not balanced or not checked.
EC numbers: 3.1.3.34 (deoxynucleotide 3'-phosphatase)

The same reaction in each source database:
- ModelSEED rxn19459 (3'-deoxynucleotidase; 3'-deoxyribonucleotidase; DEOXYNUCLEOTIDE-3-PHOSPHATASE-RXN.c; deoxynucleotide 3'-phosphatase; deoxyribonucleotide 3'-phosphohydrolase): H2O + Deoxynucleoside 3'-phosphate = Phosphate + Deoxy-Ribonucleosides
